Abacavir Action Pathway
Source: PathBank, through Pathway Commons. Organism: Homo sapiens.
Genes (0): 
Small molecules (5): ATP; abacavir; adenosine 5'-monophosphate; carbovir triphosphate; diphosphate(4-)
Pathway Commons derived these pairs by rule from the database's reactions. Any PMIDs belong to those reactions, and may not test the pair.

Relations between its molecules:
ATP is used to produce adenosine 5'-monophosphate, diphosphate(4-).
abacavir is used to produce carbovir triphosphate.